Caption: Differential diagnosis of glomerular disease based on complement system pathway activation. APIGN, acute postinfectious glomerulonephritis; HEP B, hepatitis B; HEP C, hepatitis C; HIVICK, HIV-associated immune complex disease; IC, immune complex; SBE, subacute bacterial endocarditis; SLE, systemic lupus nephritis.
Paper: American Society of Nephrology Clinical Pathological Conference. Kevin E. Meyers, et al. Clin J Am Soc Nephrol. 2014 Apr 7;9(4):818-828. PMC3974370, F2
Pathway figure: Differential diagnosis of glomerular disease based on complement system pathway activation
